Gp2 (MGI:MGI:1914383)
GO-CAM causal activity model. Organism: Mus musculus.

Annotated activities:
- Gp2 has antigen binding [direct assay: PMID 19907495]
- Gp2 acts causally upstream of or within antigen transcytosis by M cells in mucosal-associated lymphoid tissue (occurs in M cell of gut; occurs in Peyer's patch epithelium) [direct assay: PMID 19907495]
Other statements:
- Gp2 (located in apical plasma membrane (part of M cell of gut; part of Peyer's patch epithelium)) [direct assay: PMID 19907495]
- antigen transcytosis by M cells in mucosal-associated lymphoid tissue (occurs in Peyer's patch epithelium) [mutant phenotype: PMID 19907495]